Compound: Sanggenon E
KEGG compound C17871

## Properties
* Formula: C45H44O12
* Exact mass: 776.2833
* Mol weight: 776.82

## Cross-references
* CAS: 81381-69-3
* PubChem: 163311872
* KNApSAcK: C00008106
